Ortholog: presenilin enhancer 2
KEGG ortholog K06170
Symbol: PSENEN, PEN2

[Pathways]
  Notch signaling pathway (map04330)
  Cadherin signaling (map04519)
  Alzheimer disease (map05010)

[Diseases]
  Acne inversa (H00681)

[Genes in model organisms]
  Homo sapiens (human): PSENEN
  Mus musculus (house mouse): Psenen
  Drosophila melanogaster (fruit fly): pen-2
  Caenorhabditis elegans (nematode): pen-2
  Arabidopsis thaliana (thale cress): AT5G09310
  Rattus norvegicus (rat): Psenen
  Danio rerio (zebrafish): psenen
  Oryza sativa japonica (Japanese rice): 4325239

[References]
  Crystal AS et al. Membrane topology of gamma-secretase component PEN-2. J Biol Chem 278:20117-23 (2003) doi:10.1074/jbc.M213107200
  Luo WJ et al. PEN-2 and APH-1 coordinately regulate proteolytic processing of presenilin 1. J Biol Chem 278:7850-4 (2003) doi:10.1074/jbc.C200648200
